Extracellular actin-induced JAK/STAT pathway activation
Actin is an evolutionarily-conserved damage-associated molecular pattern that signals tissue injury in Drosophila melanogaster. Naren Srinivasan, et al. eLife. 2016;5:e19662. PMC5138034, SF8_1

Cell death induces release of actin that is detected by an unknown sensor, which then promotes ROS production by Nox in the fat body. Nox-derived ROS activate Src42A and phosphorylate either the sensor or another receptor, allowing Shark-dependent signalling. This leads to the production of Upd 3, which engages Domeless and activates STAT, leading to induction of downstream genes such as TotM. Upd three is depicted as acting in a paracrine manner for ease of visualisation but is expected to also act in an autocrine fashion. Note that this model is speculative and will require further validation, for example to formally show that Src42A is upstream of Dome.DOI: http://dx.doi.org/10.7554/eLife.19662.015

Automatic matches of the figure's words to Drosophila melanogaster gene names (unchecked): upd3, Nox, Src42A, Shark, TotM
